Reaction: quinidine (MNXM1371402) + NADP(+) (MNXM5) = H(+) (MNXM1) + quinidinone (MNXM735611) + NADPH (MNXM738702)
Mass and charge balanced.

The same reaction in each source database:
- ModelSEED: NADPH + H+ + Quinidinone = NADP + Quinidine

Names: Quinidinone:NADPH oxidoreductase; R08494

Source identifiers: ModelSEED rxn14213
MetaNetX MNXR150297
